Induction, Sustained Cell Proliferation leads to Formation, Liver tumor
Key event relationship 298, AOP-Wiki
Upstream event: Induction, Sustained Cell Proliferation
Downstream event: Formation, Liver tumor

Part of:
- Inhibition of iNOS, hepatotoxicity, and regenerative proliferation leading to liver tumors (AOP 32)